Source: MetaCyc pathway diagram

Processes:
1. glu + GTP + oxidized coenzyme F420-0 => H+ + GDP + oxidized coenzyme F420-1 + phosphate
   catalysed by: CofE (needs or is activated by K+, Mg2+, Mn2+)
2. glu + oxidized coenzyme F420-1 + GTP => phosphate + oxidized coenzyme F420-2 + H+ + GDP
   catalysed by: CofE (needs or is activated by Mn2+, Mg2+, K+)

The pathway described above is: factor 420 polyglutamylation

Identifier: PWY-5199
